TFPI: innate immunity interactions
Curated in InnateDB. Organism: Homo sapiens.

- Complex of 103 interactors (physical association). anti bait coimmunoprecipitation, peripheral blood, PMID 22278372
- TFPI interacts with ELAVL1 (physical association; TFPI rna). anti bait coimmunoprecipitation, epithelial cell, cervical cancer cell line, PMID 19322201